Curated chemical-gene interactions, Comparative Toxicogenomics Database
Organism: Micropterus salmoides

The compound results in increased expression of mRNA:
- ATP6, CDC37, CFB, HNRNPA1, KIF2C, SBF1, SGPL1, SORBS2 (PMID 24694518)

The compound results in decreased expression of mRNA:
- MSH6, SSR2, UCP2, UGGT2, UIMC1 (PMID 24694518)

The compound results in increased expression of mRNA modified form:
- NCOR2 (PMID 24694518)

Effects on cell and tissue processes:
- the compound affects neuropeptide signaling pathway, in Brain (PMID 24694518)
- the compound affects steroid hormone mediated signaling pathway, in Brain (PMID 24694518)

Compound: Methylmercury Compounds (MeSH D008767)
